Kinetic measurements of one enzymatic reaction
Also curated for: Pasteurella multocida EC 2.4.1.212 hyaluronan synthase (PMID 12799342); Pasteurella multocida EC 2.4.1.212 hyaluronan synthase (PMID 8703949); Streptococcus equisimilis EC 2.4.1.212 hyaluronan synthase (PMID 11799120); Streptococcus equisimilis EC 2.4.1.212 hyaluronan synthase (PMID 9748290); Streptococcus equisimilis EC 2.4.1.212 hyaluronan synthase (PMID 9933623); Streptococcus equisimilis EC 2.4.1.212 hyaluronan synthase (PMID 9933624); Streptococcus pyogenes EC 2.4.1.212 hyaluronan synthase (PMID 11805074); Streptococcus pyogenes EC 2.4.1.212 hyaluronan synthase (PMID 1447180); Streptococcus pyogenes EC 2.4.1.212 hyaluronan synthase (PMID 9748290); Streptococcus pyogenes EC 2.4.1.212 hyaluronan synthase (PMID 9933623); Streptococcus pyogenes EC 2.4.1.212 hyaluronan synthase (PMID 9933624).

Reaction: n UDP-N-acetyl-D-glucosamine + n UDPglucuronate <-> 2n UDP + Hyaluronate (SABIO-RK)
Pathways: Glycosaminoglycan biosynthesis - chondroitin sulfate
KEGG Reaction: R05327